FOXH1 (forkhead box H1)
Signalling relations curated in SPIKE. Organism: Homo sapiens.

Interacts with: NCK1 [PMID 17474147]; TGIF1 [PMID 10199400]; FOXG1 [PMID 10938097]; SMAD4 [PMID 9288972]; SMAD3 [PMID 9858566]; SMAD2 [PMID 9702198]; PIK3R1 [PMID 17474147]; GRB2 [PMID 17474147]; DRAP1 (IP) [PMID 12471260, 16713569]